# Aminotransferase (B6264_18545, UniProt A0A1E7MZ81)

Organism: not recorded
Cofactors: Pyridoxal 5'-phosphate
EC: 2.6.1.-

## Reactions catalysed
4-Keto-anhydrotetracycline <=> 4-Amino-anhydrotetracycline